azanigerone A biosynthetic gene cluster (FunBGCs FBGC00206)

Organism: Aspergillus niger ATCC 1015
Core enzymes: NR-PKS, HR-PKS

Genes, in cluster order
- azaC (ASPNIDRAFT_50208; EHA28230.1): esterase AzaC
- azaD (ASPNIDRAFT_189181; EHA28231.1): acyltransferase AzaD
- azaE (ASPNIDRAFT_212676; EHA28232.1): short-chain dehydrogenase/reductase AzaE
- azaF (ASPNIDRAFT_188806; EHA28233.1): CoA ligase azaF
- azaG (ASPNIDRAFT_189194; EHA28234.1): FAD-linked oxidoreductase AzaG
- azaH (ASPNIDRAFT_188800; EHA28235.1): FAD-dependent monooxygenase AzaH
- azaI (ASPNIDRAFT_43449; EHA28236.1): cytochrome P450 monooxygenase AzaI. EC 1.14.14.1
- azaA (ASPNIDRAFT_56946; EHA28237.1): polyketide synthase AzaA
- azaR (ASPNIDRAFT_132962; EHA28238.1): transcription factor AzaR
- azaJ (ASPNIDRAFT_43447; EHA28239.1): dehydrogenase AzaJ
- ASPNIDRAFT_43446 (EHA28240.1): hypothetical protein ASPNIDRAFT_43446
- ASPNIDRAFT_43445 (EHA28241.1): hypothetical protein ASPNIDRAFT_43445
- azaK (ASPNIDRAFT_188912; EHA28242.1): major facilitator superfamily transporter AzaK
- azaL (ASPNIDRAFT_132654; EHA28243.1): FAD-linked oxidoreductase AzaL
- azaB (ASPNIDRAFT_188817; EHA28244.1): polyketide synthase AzaB

References: PMID 22921072, doi:10.1016/j.chembiol.2012.07.004